DNAH6 (Homo sapiens): relations recorded in Comparative Toxicogenomics Database

DNAH6 is affected by 4,4'-sulfonyldiphenol [PMID 31601247]; Aflatoxin B2 alpha [PMID 30157460]; N(alpha)-methyl-L-tryptophan [PMID 31054353]; N-Nitrosopyrrolidine [PMID 32234424]; O-methyleugenol [PMID 32234424]; aflatoxin B1 [PMID 30157460]; benzo[a]pyrene [PMID 27901495, 30157460, 32234424]; bis(2-ethylhexyl) phthalate [PMID 31163220]; butanal [PMID 26079696]; butane-2,3-dione [PMID 30710127]; paracetamol [PMID 26690555, 33387578]; pentane-2,3-dione [PMID 30710127]; perfluorohexanesulfonic acid [PMID 25812627]; perfluorononanoic acid [PMID 25812627]; perfluorooctanoic acid [PMID 25812627, 28511854]; valproic acid [PMID 29154799].